Chemoresistance
Chemoresistance and the Self-Maintaining Tumor Microenvironment. Gulcen Yeldag, et al. Cancers (Basel). 2018 Dec;10(12):471. PMC6315745, Figure 1

Mechanisms of chemoresistance. (A) Drug availability. Drugs (yellow triangles) move from blood vessels (right) to cells. A low pH can promote charged drugs that interact with negatively-charged extracellular matrix (ECM) components (grey), slowing their transit. Charged drugs are also hindered in their ability to cross the hydrophobic plasma membrane. Inside the cell, drugs can move to the nucleus to achieve their cytotoxic effects. Alternatively, drugs can be transported out of the cell by ABC transporters, and degraded by the cytochrome P450 system (CYP), glutathione-S-transferase (GSH) superfamily or uridine diphospho-glucuronosyltransferase (UGT) superfamily. Drugs also enter endosomes, and charged drugs are retained more within these acidic vesicles. (B) EMT. The epithelial–mesenchymal transition (EMT) involves the loss of cell–cell adhesion from the epithelial phenotype (above) to the mesenchymal phenotype (below). E-cadherin and keratin are more abundant in the epithelial phenotype. β-catenin, N-cadherin, and vimentin, and the transcription factor families Snail, ZEB, bHLH, and FOX, are more abundant in the mesenchymal phenotype. Collagen and fibronectin secretion is also increased in the mesenchymal phenotype. (C) Oncogenic signaling pathways. The main oncogenic signaling pathways that lead to the expression of pro-survival genes. Cytokine receptors promote NF-κB and STAT signaling, receptor tyrosine kinases promote PI3K and MAPK signaling, and cell–cell contact inhibits YAP signaling (Hippo pathway). The orange outline indicates a component that is involved directly in promoting transcription. IKK = IκB kinase, NF-κB = nuclear factor kappa-light-chain-enhancer of activated B cells, IκBα = inhibitor of kappa B, JAK = Janus kinase, STAT3 = Signal transducer and activator of transcription 3, STAT3-P = phosphorylated STAT3, PI3K = Phosphatidylinositol-4,5-bisphosphate 3-kinase, Akt = protein kinase B, FOXO1 = forkhead box protein O1, ERK/MAPK = mitogen-activated protein kinase, MST1/2 = mammalian ste20 homolog 1/2, LATS1/2 = large tumor suppressor kinase 1/2, YAP = Yes-associated protein, YAP-P = phosphorylated YAP. Dotted arrow = multiple reactions.

Possible Homo sapiens genes, matched automatically to the figure's text: CDH2, MST1, LATS1, LATS2, STAT3
